Organism: Mus musculus
Source: PhosphoSitePlus regulatory sites

Modified sites with a known effect (9):
- S379 phosphorylation: SGQRSHPsLSYRSTH | function: protein conformation | PMID 32236094
- S381 phosphorylation: QRSHPSLsYRSTHRS | function: protein conformation; activity, inhibited | PMID 27181062; 32236094
- S384 phosphorylation: HPSLSYRsTHRSTLS | function: activity, inhibited | note: a reduced response duration and magnitude | PMID 27181062
- S388 phosphorylation: SYRSTHRsTLSSQSS | function: molecular association, regulation; protein conformation | protein binding: ARRB1 (induced) | PMID 32236094
- T389 phosphorylation: YRSTHRStLSSQSSD | function: molecular association, regulation; protein conformation | protein binding: ARRB1 (induced) | PMID 32236094
- S391 phosphorylation: STHRSTLsSQSSDLS | function: molecular association, regulation; protein conformation | protein binding: ARRB1 (induced) | PMID 32236094
- S392 phosphorylation: THRSTLSsQSSDLSW | function: molecular association, regulation; protein conformation | protein binding: ARRB1 (induced) | PMID 32236094
- S394 phosphorylation: RSTLSSQsSDLSWIS | function: molecular association, regulation; protein conformation | protein binding: ARRB1 (induced) | PMID 32236094
- S395 phosphorylation: STLSSQSsDLSWISG | function: molecular association, regulation; protein conformation | protein binding: ARRB1 (induced) | PMID 32236094

Protein: Opn4 (opsin 4 (melanopsin))
Protein type: GPCR, family 1; Membrane protein, integral; Membrane protein, multi-pass; Receptor, GPCR
UniProt: Q9QXZ9
